PRPK mediates solar UV–induced photocarcinogenesis by mediating PD-L1 expression and enhancing CD8+ T-cell infiltration
Deletion of p53-Related Protein Kinase Suppresses Solar UV–Induced Photocarcinogenesis by Inhibiting PD-L1 Expression and Enhancing CD8 T-Cell Infiltration. Qiushi Wang, et al. J Invest Dermatol. 2026 Feb;146(2). PMC12421728, F7

(a) This study illustrates the pivotal role of PRPK in promoting solar UV–induced photocarcinogenesis by regulating immune and inflammatory pathways within the tumor microenvironment. PRPK drives PD-L1 expression through the activation of transcription factors NF-κB, c-Jun, c-Myc, and AP-1, facilitating an immunosuppressive environment. (b) Deletion of PRPK disrupts this pathway, leading to enhanced CD8+ T-cell infiltration and a significant reduction in proinflammatory and proangiogenic mediators, including IL-6, MIP-2, and VEGF. These findings highlight PRPK as a critical regulator of tumor immune evasion and a potential therapeutic target for improving antitumor immunity. AP-1, activator protein 1

Text mining of the figure suggests these Mus musculus genes: Myc, Il6, Vegfa
